Complex: CIN85-CBL-SH3GL2 complex
Species: Homo sapiens
Database: CORUM
Description: Endogenous or overexpressed Cbl co-precipitated with endophilin A1 only in the presence of CIN85, indicating that CIN85 acts as a linker between Cbl and endophilins.
Functions: endocytosis; vesicle budding from membrane; vesicle organization
Cell line: HEK 293T cells
Purification: coimmunoprecipitation
Reference: PMID 11894095

Subunits (3):
- CBL (Cbl proto-oncogene): E3 ubiquitin-protein ligase CBL
- SH3GL2 (SH3 domain containing GRB2 like 2, endophilin A1): Endophilin-A1
- SH3KBP1 (SH3 domain containing kinase binding protein 1): SH3 domain-containing kinase-binding protein 1
